MNXR165382: reaction in the MetaNetX namespace

Reaction: myristoylated ferribactin (MNXM149116) [side 1] + H(+) (MNXM1) [side 2] + ADP (MNXM40333) [side 2] + phosphate (MNXM9) [side 2] = myristoylated ferribactin (MNXM149116) [side 2] + ATP (MNXM3) [side 2] + H2O (WATER) [side 2]
Mass and charge balanced. Transport between compartments.
Compounds:
- myristoylated ferribactin (MNXM149116; metacycM:CPD-18044), C70H116N18O22, charge 0, SMILES CCCCCCCCCCCCCC(=O)N[C@@H](CCC(=O)NC(CC1=CC=C(O)C=C1)C1=NCC[C@@H](C(=O)N[C@@H](CO)C(=O)N[C@@H](CCCNC(N)=[NH2+])C(=O)N[C@@H](CO)C(=O)N[C@@H](CCCN(O)C=O)C(=O)N[C@H]2CCCCNC(=O)[C@H](C(C)O)NC(=O)[C@H](C(C)O)NC(=O)[C@H](CCCN(O)C=O)NC2=O)N1)C(=O)[O-]
- H(+) (MNXM1; mnx:PROTON), H, charge 1, SMILES [H+]
- ADP (MNXM40333; chebi:456216), C10H12N5O10P2, charge -3, SMILES NC1=NC=NC2=C1N=CN2[C@@H]1O[C@H](COP(=O)([O-])OP(=O)([O-])[O-])[C@@H](O)[C@H]1O
- phosphate (MNXM9; chebi:43474), HO4P, charge -2, SMILES [H]OP(=O)([O-])[O-]
- ATP (MNXM3; chebi:30616), C10H12N5O13P3, charge -4, SMILES NC1=NC=NC2=C1N=CN2[C@@H]1O[C@H](COP(=O)([O-])OP(=O)([O-])OP(=O)([O-])[O-])[C@@H](O)[C@H]1O
- H2O (WATER; mnx:WATER), H2O, charge 0, SMILES [H]O[H]
EC numbers: 7.4.2

The same reaction in each source database:
- MetaCyc TRANS-RXN-389: myristoylated ferribactin [inside] + ATP [inside] + H2O [inside] => myristoylated ferribactin [outside] + ADP [inside] + phosphate [inside] + H+ [inside]
